Pathway figure: Upon exposure to light, binding of prosaposin to Sema4A and the Rab11/FIP2 plays important roles in sorting of prosaposin to the exosomal pathway
Paper: The role of Sema4A in angiogenesis, immune responses, carcinogenesis, and retinal systems. Daisuke Ito, et al. Cell Adh Migr. 2016;10(6):692-699. PMC5160039, F3

Caption: (A) Upon exposure to light, binding of prosaposin to Sema4A and the Rab11/FIP2 plays important roles in sorting of prosaposin to the exosomal pathway. (B) Sema4A regulates intracellular sorting of retinoid-binding proteins in the retinoid cycle.
